Caption: Metabolic reconstruction of Marine Group II Euryarchaeota, SAR406, and SAR202, based on the top three or four most complete genomes. Colors indicate pathway elements based on the number of genomes in which they were recovered, according to the key. Black outlines and/or arrows indicate genes that were not observed. Boldface black numbers correspond to annotations supplied in Table S1 at http://thethrashlab.com/publications.
Paper: Metabolic Roles of Uncultivated Bacterioplankton Lineages in the Northern Gulf of Mexico “Dead Zone”. J. Cameron Thrash, et al. mBio. 2017 Sep-Oct;8(5):e01017-17. PMC5596340, F1
Pathway figure: Metabolic reconstruction of Marine Group II Euryarchaeota, SAR406, and SAR202, based on the top three or four most complete genomes
